Causal activity model. Organism: Homo sapiens.

1. beta2-adrenergic receptor activity, enabled by ADRB2 [mutant phenotype: PMID 2831218]
   input: GNAS [PMID 2831218]
   occurs in: plasma membrane [PMID 19584355]
   part of: adenylate cyclase-activating adrenergic receptor signaling pathway (part of positive regulation of cardiac muscle cell contraction (part of positive regulation of cardiac muscle cell apoptotic process)) [PMID 2831218]
   small-molecule activator (+): (R)-adrenaline(1+)
   directly positively regulates (+) step 2 (GNAS G protein activity) [direct assay: PMID 37963465]
2. G protein activity, enabled by GNAS [direct assay: PMID 17110384]
   occurs in: cytoplasmic side of plasma membrane [PMID 12135370]
   part of: adenylate cyclase-activating G protein-coupled receptor signaling pathway [PMID 17110384]
   directly positively regulates (+) step 3 (ADCY6 adenylate cyclase activity) [direct assay: PMID 17110384]
3. adenylate cyclase activity, enabled by ADCY6 [direct assay: PMID 17916776, PMID 23842570]
   output: 3',5'-cyclic AMP [PMID 17916776, PMID 23842570]
   part of: adenylate cyclase-activating G protein-coupled receptor signaling pathway [PMID 17110384]

Gene products: ADCY6, ADRB2, GNAS

Model: Signaling by adrenaline mediated by ADRB2 receptor via G-alpha-s (activatory)_Cardiomyocyte contraction (Human)